SynGO synapse annotation of Calm2
GO-CAM causal activity model. Organism: Mus musculus.
Rationale: Calmodulin (CaM) immunostaining in P9 WT mice showed strong overlap with VGLUT1 at calyx of Held synapses, which was significantly reduced after Calm2 knockout (Figure 6B). Not all Calmodulin expression was abolished after knockout of Calm2. Because Calmodulin 1, 2 and 3 have 100% sequence similarity, the Calmodulin antibody targets all 3 CaM genes and can stain remaining Calm1/3 expressed at the synapse after Calm2 knockout. This conclusion is supported by Figure 7A and 7B which identify marked reduction in calmodulin immunoreactivity in hippocampal neurons in culture in the CaM2 knockout likely due to Cam1 and CaM3 expression.. Experimental description: From Figure 6a; "Generation of Calm2loxP mice (Calm2: Calmodulin 2 gene). sgRNAs were designed by using CRISPR Design to identify unique target sites throughout the mouse genome." antibody; "rat antibody against CaM (1:200; Millipore)" (note that rat and mouse proteins have 100% sequence similarity, see e.g. uniprot records P0DP30 and P0DP27, thus authors were able to use this rat antibody to target Calm2 in mice)

Annotated activities:
1. activity of Calm2 [confocal microscopy, immunodetection assay, knockout: PMID 31628181]
   occurs in: presynaptic cytosol (part of calyx of Held) [PMID 31628181]

Gene products: Calm2